Organism: Homo sapiens
Source: PhosphoSitePlus regulatory sites

Modified sites with a known effect (1):
- S26 phosphorylation: NVNGRLPsLGNKEPP | function: intracellular localization; activity, inhibited | process: autophagy, inhibited | PMID 28648777; 33531365

Protein: SLC7A11 (solute carrier family 7 member 11)
Protein type: Membrane protein, integral; Membrane protein, multi-pass; Transporter; Transporter, SLC family
UniProt: Q9UPY5
